Reaction: trans-3,5-C14-CoA (MNXM13086) + H2O2 (MNXM732620) = O2 (MNXM735438) + free-fatty-acids-diene-even-CoA (MNXM8617)
Not balanced or not checked.

The same reaction in each source database:
- ModelSEED: O2 + free-fatty-acids-diene-even-CoA = H2O2 + trans-3,5-C14-CoA

Names: Acyl-coenzyme A oxidase; POX1_12

Source identifiers: ModelSEED rxn13060
MetaNetX MNXR137321
